Target: AQP9
Organism: Homo sapiens
Identifier: O43315
Protein name: Aquaporin-9

Regulation collected from pathway and interaction resources:
PRKCZ (Protein kinase C zeta type) activates AQP9 [HPRD, PhosphoSite, SIGNOR, iPTMnet, phosphoELM; PMID 17081983, 17346701, 21873454, 28419510]
DSCAML1 (Cell adhesion molecule DSCAML1) activates AQP9 [SIGNOR; PMID 30745319]
Small molecules without a cited paper, each acts on AQP9: 3397 [CancerDrugsDB]
Phosphorylation at Ser11 by PRKCZ [KEA, PhosphoSite, SIGNOR, phosphoELM; PMID 17346701, 21873454]
Phosphorylation at Ser222 by PRKCZ [HPRD, KEA, PhosphoSite, phosphoELM; PMID 17081983, 17346701]

Intercellular roles and location: cell surface, intracellular, ion channel, peripheral, plasma membrane, receptor, transmembrane, transporter